Gluconeogenesis in Shewanella sediminis (strain HAW-EB3)

Class: Carbohydrate biosynthesis

Member: Fructose-1,6-bisphosphatase class 1, gene fbp (Ssed_0813), UniProt A8FRF1, EC 3.1.3.11
  beta-D-fructose 1,6-bisphosphate + H2O = beta-D-fructose 6-phosphate + phosphate [RHEA:11064]
  Cofactors: Mg(2+)
  Location: Cytoplasm
  Evidence for the pathway: by sequence model
Member: Phosphoenolpyruvate carboxykinase (ATP), gene pckA (Ssed_4362), UniProt A8G1J1, EC 4.1.1.49
  oxaloacetate + ATP = phosphoenolpyruvate + ADP + CO2 [RHEA:18617]
  Cofactors: Mn(2+)
  Location: Cytoplasm
  Evidence for the pathway: by sequence model
Member: Glucose-6-phosphate isomerase, gene pgi (Ssed_1184), UniProt A8FSH2, EC 5.3.1.9
  alpha-D-glucose 6-phosphate = beta-D-fructose 6-phosphate [RHEA:11816]
  Location: Cytoplasm
  Evidence for the pathway: by sequence model
Member: Triosephosphate isomerase, gene tpiA (Ssed_3393), UniProt A8FYS4, EC 5.3.1.1
  D-glyceraldehyde 3-phosphate = dihydroxyacetone phosphate [RHEA:18585]
  Location: Cytoplasm
  Function: Involved in the gluconeogenesis. Catalyzes stereospecifically the conversion of dihydroxyacetone phosphate (DHAP) to D-glyceraldehyde-3-phosphate (G3P).
  Evidence for the pathway: by sequence model
